Lipopolysaccharide export system protein lptC (lptC, b3199, UniProt P0ADV9)

Organism: Escherichia coli K-12 MG1655
Location: Cell inner membrane; Single-pass membrane protein
General function: Involved in lipopolysaccharide transmembrane transporter activity
Specific function: Required for the translocation of lipopolysaccharide (LPS) from the inner membrane to the outer membrane

Reactions
Adenosine triphosphate + Water + (enterobacterial common antigen)x4 core oligosaccharide lipid A => ADP + Hydrogen ion + Phosphate + (enterobacterial common antigen)x4 core oligosaccharide lipid A
Adenosine triphosphate + Water + (O16 antigen)x4 core oligosaccharide lipid A => ADP + Hydrogen ion + Phosphate + (O16 antigen)x4 core oligosaccharide lipid A
Adenosine triphosphate + Water + cold adapted KDO(2)-lipid (A) => ADP + Hydrogen ion + Phosphate + cold adapted KDO(2)-lipid (A)
Adenosine triphosphate + Water + core oligosaccharide lipid A => ADP + Hydrogen ion + Phosphate + core oligosaccharide lipid A
Adenosine triphosphate + Water + core oligosaccharide lipid A diphosphate => ADP + Hydrogen ion + Phosphate + core oligosaccharide lipid A diphosphate
Adenosine triphosphate + core oligosaccharide lipid A + Water => ADP + Hydrogen ion + Phosphate + core oligosaccharide lipid A

Pathways
Lipopolysaccharide biosynthesis (ec00540)

Metabolites
4-Amino-4-deoxy-L-arabinose modified core oligosaccharide lipid A; Adenosine triphosphate; ADP; Hydrogen ion; KDO(2)-lipid IV(A); KDO2-Lipid A; Phosphate; Phosphoethanolamine KDO(2)-lipid (A); Water

References
PMID 9278503, PMID 16738553, PMID 7876255, PMID 18424520